Candidate Homo sapiens genes, from OCR of the figure and alias matching: TNF, CD4, TSLP, IL25

Caption: The Innate acute phase pro-inflammatory cytokines IL-1, IL-6, and TNF, together with TGF beta promote the development of IL-17 secreting cells. IL-17A potentiates neutrophil responses that contribute to tissue injury through ROS production, while increasing TGF-beta receptor expression on fibroblasts that facilitates ECM production in response to TGF-beta. TGF-beta, activated locally through integrin-mediated mechanisms, serves as a key driver of fibrosis. A second and distinct cytokine-mediated pathway that can promote fibrosis independently of TGF-beta is the type-2 cytokine axis. Here, the alarmin cytokines IL-25, IL-35, and TSLP, secreted by epithelial cells and other damaged tissues drives the expansion and activation of type-2 innate lymphoid cells (ILC2) that secrete large amounts of IL-5 and IL-13. IL-5 in turn drives the recruitment and activation of local tissue eosinophils, which provide an additional source of type 2 cytokines and other pro-fibrotic mediators. IL-13, derived from eosinophils, CD4+ Th2 cells, and ILC2s exhibits potent pro-fibrotic activity that is TGF-beta independent. Finally, the cytokine IL-11, produced by activated myofibroblasts has been found to stimulate ECM production by myofibroblasts in response to multiple pro-fibrotic mediators, including TGF beta and IL-13.
Paper: FIBROSIS: FROM MECHANISMS TO MEDICINES. Neil C. Henderson, et al. Nature. ;587(7835):555-566. PMC8034822, F4
Pathway figure: Divergent cytokine pathways drive fibrosis
